Enzyme: fatty-acid peroxidase
EC 1.11.1.3
Class: Oxidoreductases > Acting on a peroxide as acceptor > Peroxidases
Systematic name: hexadecanoate:hydrogen-peroxide oxidoreductase
Also called: long chain fatty acid peroxidase

Reaction
palmitate + 2 H2O2 = pentadecanal + CO2 + 3 H2O

Reactions in KEGG
Hexadecanoic acid + 2 Hydrogen peroxide <=> Pentadecanal + CO2 + 3 H2O (R01703)

Substrates
palmitate; H2O2

Products
pentadecanal; CO2; H2O

Comment
Acts on long-chain fatty acids from dodecanoic to octadecanoic acid.

History
EC 1.11.1.3 created 1961

References
MARTIN RO and STUMPF PK. Fat metabolism in higher plants. XII. alpha-Oxidation of long chain fatty acids. J Biol Chem 234:2548-54 (1959) PMID:14421733
